Remodeling the blood–brain barrier microenvironment by natural products for brain tumor therapy.
Remodeling the blood–brain barrier microenvironment by natural products for brain tumor therapy. Xiao Zhao, et al. Acta Pharm Sin B. 2017 Sep;7(5):541-553. PMC5595291, F2

Natural products regulate the blood–brain barrier microenvironment by (1) downregulating MMPs; (2) inhibiting P-gp; (3) reducing NO and ROS production; (4) promoting endocytosis; (5) downregulating the WNT pathway; and (6) regulating the PI3K/Akt/BDNF/TRKB-ERK/NF-κB signaling pathway.

Automatic matches of the figure's words to Homo sapiens gene names (unchecked): CXCL8, IRF6, IKBKB, IKBKG, PIK3R4, WNT3A, NFKB2, PIK3R6, PIK3R5, NFKB1, ABCB1, PIK3CB, PIK3CD, WNT6, PIK3CA, WNT2, WNT3, WNT5A, WNT8A, WNT5B, WNT7A, WNT7B, AKT3, WNT16, NFKBIA, CHUK, WNT1, AKT1, PIK3CG, PIK3R3, RELB, RAPGEF5, WNT4, RELA, WNT10B, WNT9B, TNF, WNT8B, AKT2, WNT10A, REL, WNT2B, WNT11, WNT9A
